Organism: Desulfovibrionales
Source: RegPrecise 3
Regulator type: Transcription factor
Regulation mode: repressor
Genomes: Desulfovibrio desulfuricans G20 (10 genes); Desulfovibrio vulgaris Hildenborough (9 genes); Desulfovibrio vulgaris str. Miyazaki F (10 genes)
Most common sites: TTGTCAACT-(15)-GGTTTACAA, TTGTAAACC-(15)-AGTTGACAA, CTGTCAACG-(15)-GGTTTACAA, TTGTAAACC-(15)-CGTTGACAG, TTGTCAACC-(15)-GGTTTACAA, TTGTAAACC-(15)-GGTTGACAA

Regulated gene orthologs, most conserved first:
- birA (Biotin-protein ligase (EC 6.3.4.15) / Biotin operon repressor): 3 of 3 genomes (Dde_2654, DVU2557, DvMF_1000)
- bioB (Biotin synthase (EC 2.8.1.6)): 3 of 3 genomes (Dde_2655, DVU2558, DvMF_1001)
- bioA (Adenosylmethionine-8-amino-7-oxononanoate aminotransferase (EC 2.6.1.62)): 3 of 3 genomes (Dde_2656, DVU2559, DvMF_1002)
- DVU2560 (conserved domain protein): 3 of 3 genomes (Dde_2657, DVU2560, DvMF_1003)
- fabG (3-oxoacyl-[acyl-carrier protein] reductase (EC 1.1.1.100)): 3 of 3 genomes (Dde_2658, DVU2561, DvMF_1004)
- acpP (acyl carrier protein, putative): 3 of 3 genomes (Dde_2659, DVU2562, DvMF_1005)
- fabF (3-oxoacyl-[acyl-carrier-protein] synthase, KASII (EC 2.3.1.41)): 3 of 3 genomes (Dde_2660, DVU2563, DvMF_1006)
- bioF (8-amino-7-oxononanoate synthase (EC 2.3.1.47)): 3 of 3 genomes (Dde_2662, DVU2564, DvMF_1008)
- bioD (Dethiobiotin synthetase (EC 6.3.3.3)): 3 of 3 genomes (Dde_2663, DVU2565, DvMF_1009)
- Dde_2651 (hypothetical thioesterase domain protein): 2 of 3 genomes (Dde_2661, DvMF_1007)

Regulog: BirA - Desulfovibrionales
Biological process: Biotin biosynthesis
Effector: Biotin
Regulator family: BirA
